Curated chemical-gene interactions, Comparative Toxicogenomics Database
Organism: Ovis aries

Interactions in context:
- [[PTGS1 protein results in increased activity of and results in increased oxidation of 3,4-Dihydroxyphenylacetic Acid] which results in increased chemical synthesis of Reactive Oxygen Species] which results in increased abundance of the compound (PMID 19374330)
- [[PTGS1 protein results in increased activity of and results in increased oxidation of Dopamine] which results in increased chemical synthesis of Reactive Oxygen Species] which results in increased abundance of the compound (PMID 19374330)
- [[PTGS1 protein results in increased activity of and results in increased oxidation of Levodopa] which results in increased chemical synthesis of Reactive Oxygen Species] which results in increased abundance of the compound (PMID 19374330)

Compound: 8-Hydroxy-2'-Deoxyguanosine (MeSH D000080242)
